ModelSEED biochemistry: compounds

3-O-[N-acetyl-alpha-neuraminyl-(2->3)-beta-D-galactosyl-(1->3)-N-acetyl-alpha-D-galactosaminyl]-L-seryl-[protein] (cpd42690): reaction: CMP-N-acetylneuraminate + O(3)-[beta-D-galactosyl-(1->3)-N-acetyl-alpha-D-galactosaminyl]-L-seryl-[protein] <=> CMP + H+ + 3-O-[N-acetyl-alpha-neuraminyl-(2->3)-beta-D-galactosyl-(1->3)-N-acetyl-alpha-D-galactosaminyl]-L-seryl-[protein] (rxn54047)
3-O-[N-acetyl-alpha-neuraminyl-(2->3)-beta-D-galactosyl-(1->3)-N-acetyl-alpha-D-galactosaminyl]-L-threonyl-[protein] (cpd42691): reaction: CMP-N-acetylneuraminate + O(3)-[beta-D-galactosyl-(1->3)-N-acetyl-alpha-D-galactosaminyl]-L-threonyl-[protein] <=> CMP + H+ + 3-O-[N-acetyl-alpha-neuraminyl-(2->3)-beta-D-galactosyl-(1->3)-N-acetyl-alpha-D-galactosaminyl]-L-threonyl-[protein] (rxn54048)
3-O-{beta-D-GlcNAc-(1->3)-beta-D-Gal-(1->3)-[beta-D-GlcNAc-(1->6)]-alpha-D-GalNAc}-L-seryl-[protein] (cpd42694): reaction: UDP-N-acetylglucosamine + 3-O-{beta-D-galactosyl-(1->3)-[N-acetyl-beta-D-glucosaminyl-(1->6)]-N-acetyl-alpha-D-galactosaminyl}-L-seryl-[protein] <=> UDP + H+ + 3-O-{beta-D-GlcNAc-(1->3)-beta-D-Gal-(1->3)-[beta-D-GlcNAc-(1->6)]-alpha-D-GalNAc}-L-seryl-[protein] (rxn54051)
3-O-{beta-D-GlcNAc-(1->3)-beta-D-Gal-(1->3)-[beta-D-GlcNAc-(1->6)]-alpha-D-GalNAc}-L-threonyl-[protein] (cpd42695): reaction: UDP-N-acetylglucosamine + 3-O-{beta-D-galactosyl-(1->3)-[N-acetyl-beta-D-glucosaminyl-(1->6)]-N-acetyl-alpha-D-galactosaminyl}-L-threonyl-[protein] <=> UDP + H+ + 3-O-{beta-D-GlcNAc-(1->3)-beta-D-Gal-(1->3)-[beta-D-GlcNAc-(1->6)]-alpha-D-GalNAc}-L-threonyl-[protein] (rxn54052)
all-trans-retinal--[retinol-binding protein] (cpd42698): reaction: NAD + all-trans-retinol--[retinol-binding protein] <=> NADH + H+ + all-trans-retinal--[retinol-binding protein] (rxn52634)
11-cis-retinol--[retinol-binding protein] (cpd42699): reaction: NAD + 11-cis-retinol--[retinol-binding protein] <=> NADH + H+ + 11-cis-retinal--[retinol-binding protein] (rxn53942)
11-cis-retinal--[retinol-binding protein] (cpd42700): reaction: NAD + 11-cis-retinol--[retinol-binding protein] <=> NADH + H+ + 11-cis-retinal--[retinol-binding protein] (rxn53942)
3-O-[N-acetyl-beta-D-glucosaminyl-(1->2)-alpha-D-mannosyl]-L-seryl-[protein] (cpd42701): reaction: UDP-N-acetylglucosamine + 3-O-[N-acetyl-beta-D-glucosaminyl-(1->2)-alpha-D-mannosyl]-L-seryl-[protein] <=> UDP + H+ + O(3)-{N-acetyl-beta-D-glucosaminyl-(1->2)-[N-acetyl-beta-D-glucosaminyl-(1->6)]-alpha-D-mannosyl}-L-seryl-[protein] (rxn54059)
3-O-[N-acetyl-beta-D-glucosaminyl-(1->2)-alpha-D-mannosyl]-L-threonyl-[protein] (cpd42702): reaction: UDP-N-acetylglucosamine + 3-O-[N-acetyl-beta-D-glucosaminyl-(1->2)-alpha-D-mannosyl]-L-threonyl-[protein] <=> UDP + H+ + O(3)-{N-acetyl-beta-D-glucosaminyl-(1->2)-[N-acetyl-beta-D-glucosaminyl-(1->6)]-alpha-D-mannosyl}-L-threonyl-[protein] (rxn54060)
O(3)-{N-acetyl-beta-D-glucosaminyl-(1->2)-[N-acetyl-beta-D-glucosaminyl-(1->6)]-alpha-D-mannosyl}-L-seryl-[protein] (cpd42703): reaction: UDP-N-acetylglucosamine + 3-O-[N-acetyl-beta-D-glucosaminyl-(1->2)-alpha-D-mannosyl]-L-seryl-[protein] <=> UDP + H+ + O(3)-{N-acetyl-beta-D-glucosaminyl-(1->2)-[N-acetyl-beta-D-glucosaminyl-(1->6)]-alpha-D-mannosyl}-L-seryl-[protein] (rxn54059)
O(3)-{N-acetyl-beta-D-glucosaminyl-(1->2)-[N-acetyl-beta-D-glucosaminyl-(1->6)]-alpha-D-mannosyl}-L-threonyl-[protein] (cpd42704): reaction: UDP-N-acetylglucosamine + 3-O-[N-acetyl-beta-D-glucosaminyl-(1->2)-alpha-D-mannosyl]-L-threonyl-[protein] <=> UDP + H+ + O(3)-{N-acetyl-beta-D-glucosaminyl-(1->2)-[N-acetyl-beta-D-glucosaminyl-(1->6)]-alpha-D-mannosyl}-L-threonyl-[protein] (rxn54060)
N(4)-{alpha-Neu5Ac-(2->6)-beta-D-Gal-(1->4)-beta-D-GlcNAc-(1->2)-[beta-D-Gal-(1->4)-beta-D-GlcNAc-(1->4)]-alpha-D-Man-(1->3)-[alpha-Neu5Ac-(2->3)-beta-D-Gal-(1->4)-beta-D-GlcNAc-(1->2)-[beta-D-Gal-(1->4)-beta-D-GlcNAc-(1->6)]-alpha-D-Man-(1->6)]-beta-D-Man-(1->4)-beta-D-GlcNAc-(1->4)-beta-D-GlcNAc}-L-asparaginyl-[protein] (cpd42707): reaction: CMP-N-acetylneuraminate + N(4)-{beta-D-Gal-(1->4)-beta-D-GlcNAc-(1->2)-[beta-D-Gal-(1->4)-beta-D-GlcNAc-(1->4)]-alpha-D-Man-(1->3)-[alpha-Neu5Ac-(2->3)-beta-D-Gal-(1->4)-beta-D-GlcNAc-(1->2)-[beta-D-Gal-(1->4)-beta-D-GlcNAc-(1->6)]-alpha-D-Man-(1->6)]-beta-D-Man-(1->4)-beta-D-GlcNAc-(1->4)-beta-D-GlcNAc}-L-asparaginyl-[protein] <=> CMP + H+ + N(4)-{alpha-Neu5Ac-(2->6)-beta-D-Gal-(1->4)-beta-D-GlcNAc-(1->2)-[beta-D-Gal-(1->4)-beta-D-GlcNAc-(1->4)]-alpha-D-Man-(1->3)-[alpha-Neu5Ac-(2->3)-beta-D-Gal-(1->4)-beta-D-GlcNAc-(1->2)-[beta-D-Gal-(1->4)-beta-D-GlcNAc-(1->6)]-alpha-D-Man-(1->6)]-beta-D-Man-(1->4)-beta-D-GlcNAc-(1->4)-beta-D-GlcNAc}-L-asparaginyl-[protein] (rxn54063)
2'-deoxyribonucleotide-DNA (cpd42709): reaction: L-cysteinyl-[protein] + (2'-deoxyribonucleoside 5'-methylphosphotriester)-DNA <=> H+ + S-methyl-L-cysteinyl-[protein] + 2'-deoxyribonucleotide-DNA (rxn54075)
(2'-deoxyribonucleoside 5'-methylphosphotriester)-DNA (cpd42710): reaction: L-cysteinyl-[protein] + (2'-deoxyribonucleoside 5'-methylphosphotriester)-DNA <=> H+ + S-methyl-L-cysteinyl-[protein] + 2'-deoxyribonucleotide-DNA (rxn54075)
N(4)-[alpha-D-mannosyl-(1->2)-alpha-D-mannosyl-(glycan)]-L-asparaginyl-[protein] (cpd42714): reaction: UDP-N-acetylglucosamine + N(4)-[alpha-D-mannosyl-(1->2)-alpha-D-mannosyl-(glycan)]-L-asparaginyl-[protein] <=> H+ + UMP + N(4)-[6-(N-acetyl-alpha-D-glucosaminyl-1-phospho)-alpha-D-mannosyl-(1->2)-alpha-D-mannosyl-(glycan)]-L-asparaginyl-[protein] (rxn48844)
N(4)-[6-phospho-alpha-D-mannosyl-(1->2)-alpha-D-mannosyl-(glycan)]-L-asparaginyl-[protein] (cpd42716): reaction: H2O + N(4)-[6-(N-acetyl-alpha-D-glucosaminyl-1-phospho)-alpha-D-mannosyl-(1->2)-alpha-D-mannosyl-(glycan)]-L-asparaginyl-[protein] <=> H+ + N-Acetyl-D-glucosamine + N(4)-[6-phospho-alpha-D-mannosyl-(1->2)-alpha-D-mannosyl-(glycan)]-L-asparaginyl-[protein] (rxn49620)
apo-[D-alanyl-carrier protein] (cpd42717): reaction: CoA + apo-[D-alanyl-carrier protein] <=> Adenosine 3-5-bisphosphate + H+ + holo-[D-alanyl-carrier protein] (rxn54092)
[[Fe-S] cluster scaffold protein carrying a second [4Fe-4S](2+) cluster] (cpd42723): reaction: 2 S-Adenosyl-L-methionine + 4 H+ + 2 oxidized [2Fe-2S]-[ferredoxin] + [[Fe-S] cluster scaffold protein carrying a second [4Fe-4S](2+) cluster] + N(6)-octanoyl-L-lysyl-[protein] <=> 2 L-Methionine + 2 H2S + 2 5'-Deoxyadenosine + 4 Fe+3 + 2 reduced [2Fe-2S]-[ferredoxin] + (R)-N(6)-dihydrolipoyl-L-lysyl-[protein] + [[Fe-S] cluster scaffold protein] (rxn49078)
[[Fe-S] cluster scaffold protein] (cpd42724): reaction: 2 S-Adenosyl-L-methionine + 4 H+ + 2 oxidized [2Fe-2S]-[ferredoxin] + [[Fe-S] cluster scaffold protein carrying a second [4Fe-4S](2+) cluster] + N(6)-octanoyl-L-lysyl-[protein] <=> 2 L-Methionine + 2 H2S + 2 5'-Deoxyadenosine + 4 Fe+3 + 2 reduced [2Fe-2S]-[ferredoxin] + (R)-N(6)-dihydrolipoyl-L-lysyl-[protein] + [[Fe-S] cluster scaffold protein] (rxn49078)
L-alanyl-tRNA(Thr) (cpd42725): reaction: H2O + L-alanyl-tRNA(Thr) <=> L-Alanine + H+ + tRNA(Thr) (rxn49164)
cyclobutadithymidine in DNA (cpd42726): reaction: cyclobutadithymidine in DNA <=> a thymidine dimer in DNA (rxn48637)
L-seryl-[rhodopsin] (cpd42727): reaction: ATP + L-seryl-[rhodopsin] <=> ADP + H+ + O-phospho-L-seryl-[rhodopsin] (rxn49539)
O-phospho-L-seryl-[rhodopsin] (cpd42728): reaction: ATP + L-seryl-[rhodopsin] <=> ADP + H+ + O-phospho-L-seryl-[rhodopsin] (rxn49539)
L-threonyl-[rhodopsin] (cpd42729): reaction: ATP + L-threonyl-[rhodopsin] <=> ADP + H+ + O-phospho-L-threonyl-[rhodopsin] (rxn54119)
O-phospho-L-threonyl-[rhodopsin] (cpd42730): reaction: ATP + L-threonyl-[rhodopsin] <=> ADP + H+ + O-phospho-L-threonyl-[rhodopsin] (rxn54119)
L-tyrosyl-[glycogenin] (cpd42731): reaction: UDP-glucose + L-tyrosyl-[glycogenin] <=> UDP + H+ + alpha-D-glucosyl-L-tyrosyl-[glycogenin] (rxn49540)
alpha-D-glucosyl-L-tyrosyl-[glycogenin] (cpd42732): reaction: UDP-glucose + L-tyrosyl-[glycogenin] <=> UDP + H+ + alpha-D-glucosyl-L-tyrosyl-[glycogenin] (rxn49540)
3-O-[alpha-D-xylosyl-(1->3)-alpha-D-xylosyl-(1->3)-beta-D-glucosyl]-L-seryl-[EGF-like domain protein] (cpd42735): reaction: UDP-xylose + 3-O-[alpha-D-xylosyl-(1->3)-beta-D-glucosyl]-L-seryl-[EGF-like domain protein] <=> UDP + H+ + 3-O-[alpha-D-xylosyl-(1->3)-alpha-D-xylosyl-(1->3)-beta-D-glucosyl]-L-seryl-[EGF-like domain protein] (rxn49509)
a pseudouridine in mRNA (cpd42741): reaction: a uridine in mRNA <=> a pseudouridine in mRNA (rxn54135)
L-cysteinyl-[prolipoprotein] (cpd42742): reaction: Phosphatidylglycerol + L-cysteinyl-[prolipoprotein] <=> H+ + DL-Glyceryl 1-phosphate + S-1,2-diacyl-sn-glyceryl-L-cysteinyl-[prolipoprotein] (rxn54142)
S-1,2-diacyl-sn-glyceryl-L-cysteinyl-[prolipoprotein] (cpd42743): reaction: Phosphatidylglycerol + L-cysteinyl-[prolipoprotein] <=> H+ + DL-Glyceryl 1-phosphate + S-1,2-diacyl-sn-glyceryl-L-cysteinyl-[prolipoprotein] (rxn54142)
N-terminal S-1,2-diacyl-sn-glyceryl-L-cysteinyl-[lipoprotein] (cpd42744): reaction: a glycerophospholipid + N-terminal S-1,2-diacyl-sn-glyceryl-L-cysteinyl-[lipoprotein] <=> H+ + 1-Lyso-phospholipids + N-acyl-S-1,2-diacyl-sn-glyceryl-L-cysteinyl-[lipoprotein] (rxn52580)
N-acyl-S-1,2-diacyl-sn-glyceryl-L-cysteinyl-[lipoprotein] (cpd42745): reaction: a glycerophospholipid + N-terminal S-1,2-diacyl-sn-glyceryl-L-cysteinyl-[lipoprotein] <=> H+ + 1-Lyso-phospholipids + N-acyl-S-1,2-diacyl-sn-glyceryl-L-cysteinyl-[lipoprotein] (rxn52580)
L-cysteinyl-[SoxY protein] (cpd42748): reaction: H2S2O3 + 2 Fe(III)-[cytochrome c] + L-cysteinyl-[SoxY protein] <=> 2 H+ + 2 Fe(II)-[cytochrome c] + S-sulfosulfanyl-L-cysteinyl-[SoxY protein] (rxn54144)
[protein]-C-terminal-L-glutamate (cpd42749): reaction: H2O + Protein-C-terminal-L-glutamine <=> NH3 + [protein]-C-terminal-L-glutamate (rxn48595)
(3R)-3-hydroxy-L-arginyl-[protein] (cpd42750): reaction: O2 + 2-Oxoglutarate + L-Arginyl-protein <=> CO2 + Succinate + (3R)-3-hydroxy-L-arginyl-[protein] (rxn54149)
methylcob(III)alamin-[methionine synthase] (cpd42751): reaction: NADP + 2 S-Adenosyl-homocysteine + H+ + 2 methylcob(III)alamin-[methionine synthase] <=> NADPH + 2 S-Adenosyl-L-methionine + 2 cob(II)alamin-[methionine synthase] (rxn49579)
cob(II)alamin-[methionine synthase] (cpd42752): reaction: NADP + 2 S-Adenosyl-homocysteine + H+ + 2 methylcob(III)alamin-[methionine synthase] <=> NADPH + 2 S-Adenosyl-L-methionine + 2 cob(II)alamin-[methionine synthase] (rxn49579)
cob(II)alamin-[cyanocobalamin reductase] (cpd42753): reaction: NADP + 2 HCN + 2 cob(II)alamin-[cyanocobalamin reductase] <=> NADPH + H+ + 2 Dicopac + 2 apo-[cyanocobalamin reductase] (rxn49034)
apo-[cyanocobalamin reductase] (cpd42754): reaction: NADP + 2 HCN + 2 cob(II)alamin-[cyanocobalamin reductase] <=> NADPH + H+ + 2 Dicopac + 2 apo-[cyanocobalamin reductase] (rxn49034)
2'-O-methyladenosine(32) in tRNA (cpd42764): reaction: S-Adenosyl-L-methionine + adenosine(32) in tRNA <=> S-Adenosyl-homocysteine + H+ + 2'-O-methyladenosine(32) in tRNA (rxn54177)
adenosine(32) in tRNA (cpd42765): reaction: S-Adenosyl-L-methionine + adenosine(32) in tRNA <=> S-Adenosyl-homocysteine + H+ + 2'-O-methyladenosine(32) in tRNA (rxn54177)
L-seryl-[Goodpasture antigen-binding protein] (cpd42766): reaction: ATP + L-seryl-[Goodpasture antigen-binding protein] <=> ADP + H+ + O-phospho-L-seryl-[Goodpasture antigen-binding protein] (rxn48798)
O-phospho-L-seryl-[Goodpasture antigen-binding protein] (cpd42767): reaction: ATP + L-seryl-[Goodpasture antigen-binding protein] <=> ADP + H+ + O-phospho-L-seryl-[Goodpasture antigen-binding protein] (rxn48798)
L-threonyl-[Goodpasture antigen-binding protein] (cpd42768): reaction: ATP + L-threonyl-[Goodpasture antigen-binding protein] <=> ADP + H+ + O-phospho-L-threonyl-[Goodpasture antigen-binding protein] (rxn54183)
O-phospho-L-threonyl-[Goodpasture antigen-binding protein] (cpd42769): reaction: ATP + L-threonyl-[Goodpasture antigen-binding protein] <=> ADP + H+ + O-phospho-L-threonyl-[Goodpasture antigen-binding protein] (rxn54183)